MNXR117266: RXN-11973.c

Reaction: diphosphate (MNXM11) + (2Z,6Z)-farnesyl diphosphate (MNXM732546) = neryl diphosphate (MNXM1580) + isopentenyl diphosphate (MNXM83)
Mass and charge balanced.
Compounds:
- diphosphate (MNXM11; chebi:33019), HO7P2, charge -3, SMILES [H]OP(=O)([O-])OP(=O)([O-])[O-]
- (2Z,6Z)-farnesyl diphosphate (MNXM732546; chebi:60374), C15H25O7P2, charge -3, SMILES CC(C)=CCC/C(C)=C\CC/C(C)=C\COP(=O)([O-])OP(=O)([O-])[O-]
- neryl diphosphate (MNXM1580; chebi:57665), C10H17O7P2, charge -3, SMILES CC(C)=CCC/C(C)=C\COP(=O)([O-])OP(=O)([O-])[O-]
- isopentenyl diphosphate (MNXM83; chebi:128769), C5H9O7P2, charge -3, SMILES C=C(C)CCOP(=O)([O-])OP(=O)([O-])[O-]
EC numbers: 2.5.1.142 (nerylneryl diphosphate synthase); 2.5.1.92 ((2Z,6Z)-farnesyl diphosphate synthase)

The same reaction in each source database:
- KEGG R12638: Neryl diphosphate + Isopentenyl diphosphate <=> Diphosphate + 2-cis,6-cis-Farnesyl diphosphate
- MetaCyc RXN-11973: neryl diphosphate + 3-methylbut-3-en-1-yl diphosphate => diphosphate + (2Z,6Z)-farnesyl diphosphate
- Rhea 64572: neryl diphosphate + isopentenyl diphosphate = (2Z,6Z)-farnesyl diphosphate + diphosphate
- ModelSEED rxn22282 (RXN-11973.c): Isopentenyldiphosphate + Neryl diphosphate = PPi + H+ + (2Z,6Z)-Farnesyl diphosphate
- ModelSEED rxn39898 (poly-cis-polyprenyl-diphosphate:isopentenyl-diphosphate polyprenyl-cis-transferase): Isopentenyldiphosphate + poly-cis-Polyprenyl diphosphate = PPi + H+ + poly-cis-Polyprenyl diphosphate longer by one C5 unit
